# Polycomb repressive complex 1, RING2-PCGF2-CBX8-PHC2 variant
Organism: Homo sapiens
Complex Portal accession: CPX-7534
Also called: RING1B-PCGF2-CBX8-PHC2 complex; cPRC1.2 complex; Canonical PRC1 complex

E3 ubiquitin-protein ligase that acts as a transcriptional repressor by mediating the monoubiquitination of Lys-119 of histone H2A, compacting chromatin, stalling RNA polymerase II and transcriptionally silencing genes. CBX8 appears to be active during mitosis and interacts with the phosphatidylinositol 3,4,5-trisphosphate 3-phosphatase and dual-specificity protein phosphatase PTEN (P60484).

Properties: The RING2 and PCGF component associate through extensive contacts between partially hydrophilic surfaces of their RING fingers, forming a heterodimeric RING ubiquitin ligase. The Ub-like motif in RING2 binds the CBX protein. Ub-like motifs of PCGF2/4 proteins bind PHC family members. PRC1 aggregates may form in a cooperativity-driven, hierarchical manner, for example through heterodimerization of RING1-RING2. MBT domain (IPR004092) proteins are often found associated with these complexes.

Gene Ontology: chromatin (GO:0000785); heterochromatin formation (GO:0031507); PRC1 complex (GO:0035102); negative regulation of DNA-templated transcription (GO:0045892); histone ubiquitin ligase activity (H2A-K119 specific) (GO:0140862)

Components:
- PCGF2 (Polycomb group RING finger protein 2, UniProt P35227)
- PHC2 (Polyhomeotic-like protein 2, UniProt Q8IXK0)
- RNF2 (E3 ubiquitin-protein ligase RING2, UniProt Q99496)
- CBX8 (Chromobox protein homolog 8, UniProt Q9HC52)

EC: 2.3.2.27
Evidence: biological system reconstruction evidence based on inference from background scientific knowledge used in manual assertion (ECO:0005547)
References: PMID 28087428, PMID 33202645, PMID 34009336, PMID 34592789, PMID 34680880